Organism: Rattus norvegicus
Source: CORUM 5.0

Subunits:
Kcnb1
Kcne2

Complex: Kcnb1-Kcne2 complex